BioModels MODEL1204280030: Sarma2012 - Interaction topologies of MAPK cascade (M2_K2_PSEQ_short_duration_signal)

Publication: PMID 22748295

Sarma2012 - Interaction topologies of MAPK cascade (M2_K2_PSEQ_short_duration_signal)
The paper presents the various interaction topologies between the kinases and phosphatases of MAPK cascade. They are represented as M1, M2, M3 and M4. The kinases of the cascades are MKKK, MKK and MK, and Phos1, Phos2 and Phos3 are phosphatases of the system. All three kinases in a M1 type network have specific phosphatases Phos1, Phos2 and Phos3 for the dephosphorylation process. In a M2 type system, kinases MKKK and MKK are dephosphorylated by Phos1 and MK is dephosphorylated by Phos2. The architecture of system like M3 is such that MKKK gets dephosphorylated by Phos1, whereas Phos2 dephosphorylates both MKK and MK. Finally, the MAPK cascade exhibiting more complex design of interaction such as M4 is such that MKKK and MKK are dephosphorylated by Phos1 whereas MKK and MK are dephosphorylated by Phos2. In addition, as it is plausible that the kinases can sequester their respective phosphatases by binding to them, this is considered in the design of the systems (PSEQ-sequestrated system; USEQ-Unsequestrated system). The robustness of different interaction designs of the systems is checked, considering both MichaelisMenten type kinetics (K1) and elementary mass action kinetics (K2). In the living systems, the MAPK cascade transmit both short and long duration signals where short duration signals trigger proliferation and long duration signals trigger cell differentiation. These signal variants are considered to interpret the systems behaviour. It is also tested how the robustness and signal response behaviour of K2 models are affected when K2 assumes quasi steady state (QSS). The combinations of the above variants resulted in 40 models (MODEL1204280001-40). All these 40 models are available from BioModels Database .
Models that correspond to type M4 with mass-action kinetics K2, in four condition 1) USEQ [ MODEL1204280020 - M4_K2_USEQ], 2) PSEQ [ MODEL1204280024 - M4_K2_PSEQ], 3) QSS_USEQ [ MODEL1204280036 - M4_K2_QSS_USEQ] and 4) QSS_PSEQ [ MODEL1204280040 - M4_K2_QSS_PSEQ] are available from the curated branch. The remaining 36 models can be accessed from the non-curated branch.
This model [ MODEL1204280030 - M2_K2_PSEQ_short_duration_signal] correspond to type M2 with mass action kinetics K2, in short_duration_signal and PSEQ (sequestrated ) condition. This model can accessed from the non-curated branch of BioModels Database .
This model is described in the article:
Different designs of kinase-phosphatase interactions and phosphatase sequestration shapes the robustness and signal flow in the MAPK cascade.
Sarma U, Ghosh I.
BMC Syst Biol. 2012 Jul 2;6(1):82.
Abstract:
ABSTRACT:
BACKGROUND: The three layer mitogen activated protein kinase (MAPK) signaling cascade exhibits different designs of interactions between its kinases and phosphatases. While the sequential interactions between the three kinases of the cascade are tightly preserved, the phosphatases of the cascade, such as MKP3 and PP2A, exhibit relatively diverse interactions with their substrate kinases. Additionally, the kinases of the MAPK cascade can also sequester their phosphatases. Thus, each topologically distinct interaction design of kinases and phosphatases could exhibit unique signal processing characteristics, and the presence of phosphatase sequestration may lead to further fine tuning of the propagated signal. RESULTS:
We have built four models of the MAPK cascade, each model with identical kinase-kinase interactions but unique kinases-phosphatases interactions. Our simulations unravelled that MAPK cascade's robustness to external perturbations is a function of nature of interaction between its kinases and phosphatases. The cascade's output robustness was enhanced when phosphatases were sequestrated by their target kinases. We uncovered a novel implicit/hidden negative feedback loop from the phosphatase MKP3 to its upstream kinase Raf-1, in a cascade resembling the B cell MAPK cascade. Notably, strength of the feedback loop was reciprocal to the strength of phosphatases' sequestration and stronger sequestration abolished the feedback loop completely. An experimental method to verify the presence of the feedback loop is also proposed. We further showed, when the models were activated by transient signal, memory (total time taken by the cascade output to reach its unstimulated level after removal of signal) of a cascade was determined by the specific designs of interaction among its kinases and phosphatases. CONCLUSIONS:
Differences in interaction designs among the kinases and phosphatases can differentially shape the robustness and signal response behaviour of the MAPK cascade and phosphatase sequestration dramatically enhances the robustness to perturbations in each of the cascade. An implicit negative feedback loop was uncovered from our analysis and we found that strength of the negative feedback loop is reciprocally related to the strength of phosphatase sequestration. Duration of output phosphorylation in response to a transient signal was also found to be determined by the individual cascade's kinase-phosphatase interaction design.

Compartments: compartment (size 1)

Species
- MK: symbol species_1; initial 1200
- MKK-PP: symbol species_2; initial 0
- MK_MKK-PP: symbol species_3; initial 0
- MK-P: symbol species_4; initial 0
- MK-P_MKK-PP: symbol species_5; initial 0
- MK-PP: symbol species_6; initial 0
- MKK: symbol species_7; initial 1200
- MKKK-P: symbol species_8; initial 0
- MKK_MKKK-P: symbol species_9; initial 0
- MKK-P: symbol species_10; initial 0
- MKK-P_MKKK-P: symbol species_11; initial 0
- P2: symbol species_12; initial 200
- MKKK: symbol species_13; initial 300
- MKKK_Sig: symbol species_14; initial 0
- Sig: symbol species_15; initial 10
- MKKK-P_P1: symbol species_16; initial 0
- P1: symbol species_17; initial 100
- MKK-P_P1: symbol species_18; initial 0
- MKK-PP_P1: symbol species_19; initial 0
- MKK_P1: symbol species_20; initial 0
- MK-PP_P2: symbol species_21; initial 0
- MK-P_P2: symbol species_22; initial 0
- MK_P2: symbol species_23; initial 0
- MKKK_P1: symbol species_24; initial 0

Reactions
1. 15: MK + MKK-PP <=> MK_MKK-PP
   modifiers: MK, MKK-PP, MK_MKK-PP
   rate = compartment_1 * (k1 * species_1 * species_2 - k2 * species_3)
   with k1 = 0.02, k2 = 1
2. 16: MK_MKK-PP => MK-P + MKK-PP
   modifier: MK_MKK-PP
   rate = compartment_1 * k1 * species_3
   with k1 = 0.01
3. 17: MK-P + MKK-PP <=> MK-P_MKK-PP
   modifiers: MK-P, MKK-PP, MK-P_MKK-PP
   rate = compartment_1 * (k1 * species_4 * species_2 - k2 * species_5)
   with k1 = 0.032, k2 = 1
4. 18: MK-P_MKK-PP => MK-PP + MKK-PP
   modifier: MK-P_MKK-PP
   rate = compartment_1 * k1 * species_5
   with k1 = 15
5. 19: MK-PP + P2 <=> MK-PP_P2
   modifiers: MK-PP, P2, MK-PP_P2
   rate = compartment_1 * (k1 * species_6 * species_12 - k2 * species_21)
   with k1 = 0.045, k2 = 1
6. 20: MK-PP_P2 => MK-P + P2
   modifier: MK-PP_P2
   rate = compartment_1 * k1 * species_21
   with k1 = 0.092
7. 21: MK-P + P2 <=> MK-P_P2
   modifiers: MK-P, P2, MK-P_P2
   rate = compartment_1 * (k1 * species_4 * species_12 - k2 * species_22)
   with k1 = 0.01, k2 = 1
8. 22: MK-P_P2 => MK_P2
   modifier: MK-P_P2
   rate = compartment_1 * k1 * species_22
   with k1 = 0.5
9. 23: MK_P2 <=> MK + P2
   modifiers: MK_P2, MK, P2
   rate = compartment_1 * (k1 * species_23 - k2 * species_1 * species_12)
   with k1 = 0.086, k2 = 0.005
10. 6: MKK + MKKK-P <=> MKK_MKKK-P
   modifiers: MKK, MKKK-P, MKK_MKKK-P
   rate = compartment_1 * (k1 * species_7 * species_8 - k2 * species_9)
   with k1 = 0.02, k2 = 1
11. 7: MKK_MKKK-P => MKK-P + MKKK-P
   modifier: MKK_MKKK-P
   rate = compartment_1 * k1 * species_9
   with k1 = 0.01
12. 8: MKK-P + MKKK-P <=> MKK-P_MKKK-P
   modifiers: MKK-P, MKKK-P, MKK-P_MKKK-P
   rate = compartment_1 * (k1 * species_10 * species_8 - k2 * species_11)
   with k1 = 0.032, k2 = 1
13. 9: MKK-P_MKKK-P => MKK-PP + MKKK-P
   modifier: MKK-P_MKKK-P
   rate = compartment_1 * k1 * species_11
   with k1 = 15
14. 10: MKK-PP + P1 <=> MKK-PP_P1
   modifiers: MKK-PP, P1, MKK-PP_P1
   rate = compartment_1 * (k1 * species_2 * species_17 - k2 * species_19)
   with k1 = 0.045, k2 = 1
15. 11: MKK-PP_P1 => MKK-P + P1
   modifier: MKK-PP_P1
   rate = compartment_1 * k1 * species_19
   with k1 = 0.092
16. 12: MKK-P + P1 <=> MKK-P_P1
   modifiers: MKK-P, P1, MKK-P_P1
   rate = compartment_1 * (k1 * species_10 * species_17 - k2 * species_18)
   with k1 = 0.01, k2 = 1
17. 13: MKK-P_P1 => MKK_P1
   modifier: MKK-P_P1
   rate = compartment_1 * k1 * species_18
   with k1 = 0.5
18. 14: MKK_P1 <=> MKK + P1
   modifiers: MKK_P1, MKK, P1
   rate = compartment_1 * (k1 * species_20 - k2 * species_7 * species_17)
   with k1 = 0.086, k2 = 0.005
19. 1: MKKK + Sig <=> MKKK_Sig
   modifiers: MKKK, Sig, MKKK_Sig
   rate = compartment_1 * (k1 * species_13 * species_15 - k2 * species_14)
   with k1 = 0.02, k2 = 1
20. 2: MKKK_Sig => MKKK-P + Sig
   modifier: MKKK_Sig
   rate = compartment_1 * k1 * species_14
   with k1 = 1
21. 3: MKKK-P + P1 <=> MKKK-P_P1
   modifiers: MKKK-P, P1, MKKK-P_P1
   rate = compartment_1 * (k1 * species_8 * species_17 - k2 * species_16)
   with k1 = 0.02, k2 = 1
22. 4: MKKK-P_P1 => MKKK_P1
   modifier: MKKK-P_P1
   rate = compartment_1 * k1 * species_16
   with k1 = 0.5
23. 5: MKKK_P1 <=> MKKK + P1
   modifiers: MKKK_P1, MKKK, P1
   rate = compartment_1 * (k1 * species_24 - k2 * species_13 * species_17)
   with k1 = 0.086, k2 = 0.005

Parameters
parameter_1 (quantity_1) = 0

Events
- 1: when time >= 600, set species_15 = 0, species_14 = 0